Organism: Homo sapiens

Regulation collected from pathway and interaction resources:
- Signalling regulators without a cited paper, each activates [this gene product]: B2M, CD247, CD28, CD3D, CD3E, CD3G, CD80, CD86, CD8A, CD8B, EOMES, HLA-A, IL2, IL2RA, IL2RB, IL2RG, STAT4, STAT5A, STAT5B [Wang]
- STAT5A (Signal transducer and activator of transcription 5A) induces transcription of [this gene product] [ExTRI, RegNetwork, TFactS, TRED, DoRothEA confidence A; PMID 10072525, 15963857, 20096607]
- ETS1 (Protein C-ets-1) induces transcription of [this gene product] [ExTRI, GEREDB, HOCOMOCO, NTNU.Curated, PAZAR, DoRothEA confidence C; PMID 12387738, 15907486]
- NFKB1 complex induces transcription of [this gene product] [ExTRI, NTNU.Curated; PMID 12133954, 12700414]
- NFKB1+NFKB2 complex induces transcription of [this gene product] [ExTRI, NTNU.Curated; PMID 12133954, 12700414]
- NFKB1+REL complex induces transcription of [this gene product] [ExTRI, NTNU.Curated; PMID 12133954, 12700414]
- NFKB1+RELA complex induces transcription of [this gene product] [ExTRI, NTNU.Curated; PMID 12133954, 12700414]
- NFKB1+RELB complex induces transcription of [this gene product] [ExTRI, NTNU.Curated; PMID 12133954, 12700414]
- NFKB2 complex induces transcription of [this gene product] [ExTRI, NTNU.Curated; PMID 12133954, 12700414]
- NFKB2+REL complex induces transcription of [this gene product] [ExTRI, NTNU.Curated; PMID 12133954, 12700414]
- NFKB2+RELA complex induces transcription of [this gene product] [ExTRI, NTNU.Curated; PMID 12133954, 12700414]
- NFKB2+RELB complex induces transcription of [this gene product] [ExTRI, NTNU.Curated; PMID 12133954, 12700414]
- REL complex induces transcription of [this gene product] [ExTRI, NTNU.Curated; PMID 12133954, 12700414]
- RELA complex induces transcription of [this gene product] [ExTRI, NTNU.Curated; PMID 12133954, 12700414]
- RELA+RELB complex induces transcription of [this gene product] [ExTRI, NTNU.Curated; PMID 12133954, 12700414]
- RELB complex induces transcription of [this gene product] [ExTRI, NTNU.Curated; PMID 12133954, 12700414]
- REL+RELA complex induces transcription of [this gene product] [ExTRI, NTNU.Curated; PMID 12133954, 12700414]
- REL+RELB complex induces transcription of [this gene product] [ExTRI, NTNU.Curated; PMID 12133954, 12700414]
- FOXP3 (Forkhead box protein P3) regulates transcription of [this gene product] [HTRIdb; PMID 20554955]
- NFKB1 (Nuclear factor NF-kappa-B p105 subunit) induces transcription of [this gene product] [ExTRI, NTNU.Curated; PMID 12133954]
- RELA (Transcription factor p65) induces transcription of [this gene product] [ExTRI, NTNU.Curated; PMID 12133954]
- RUNX3 (Runt-related transcription factor 3) induces transcription of [this gene product] [NTNU.Curated; PMID 19139168]
- STAT1 (Signal transducer and activator of transcription 1-alpha/beta) induces transcription of [this gene product] [PAZAR, RegNetwork, TFactS, TRED, DoRothEA confidence A; PMID 10072525]
- STAT3 (Signal transducer and activator of transcription 3) induces transcription of [this gene product] [ExTRI, NTNU.Curated, RegNetwork, TFactS, TRED, DoRothEA confidence A; PMID 10072525]
- STAT4 (Signal transducer and activator of transcription 4) induces transcription of [this gene product] [ARACNe-GTEx, ExTRI, GEREDB, RegNetwork, SIGNOR, TRED, TRRUST, DoRothEA confidence A; PMID 12372421]
- STAT5B (Signal transducer and activator of transcription 5B) induces transcription of [this gene product] [ReMap, RegNetwork, TFactS, TRED, DoRothEA confidence A; PMID 10072525]
- hsa-miR-221* targets the mRNA of [this gene product] [miRTarBase; PMID 36499501]
- Binding partners, no direction known: DDX24 [HPRD, SPIKE; PMID 16169070]; GZMB [HINT, HPRD, SPIKE; PMID 11911826, 8770355]; KRT31 [HuRI, IntAct; PMID 25416956, 32296183]; [this gene product] [DIP, HINT, InnateDB, IntAct; PMID 21037563, 21685908]

Intercellular roles and location: ecm, extracellular, intracellular, plasma membrane, receptor, secreted, transmembrane

Target: PRF1
Identifier: P14222
Protein name: Perforin-1